# References for The Intracellular Chloride Channel (CLIC) Family (TC 1.A.12)

and Singh H. (2010). Two decades with dimorphic Chloride Intracellular Channels (CLICs). FEBS Lett. 584(10):2112-21.
Al Khamici, H., L.J. Brown, K.R. Hossain, A.L. Hudson, A.A. Sinclair-Burton, J.P. Ng, E.L. Daniel, J.E. Hare, B.A. Cornell, P.M. Curmi, M.W. Davey, and S.M. Valenzuela. (2015). Members of the chloride intracellular ion channel protein family demonstrate glutaredoxin-like enzymatic activity. PLoS One 10: e115699.
Averaimo, S., R. Abeti, N. Savalli, L.J. Brown, P.M. Curmi, S.N. Breit, and M. Mazzanti. (2013). Point mutations in the transmembrane region of the clic1 ion channel selectively modify its biophysical properties. PLoS One 8: e74523.
Berryman, M., J. Bruno, J. Price, and J.C. Edwards. (2004). CLIC-5A functions as a chloride channel in vitro and associates with the cortical actin cytoskeleton in vitro and in vivo. J. Biol. Chem. 279: 34794-34801.
Carlini, V., I. Verduci, F. Cianci, G. Cannavale, C. Fenoglio, D. Galimberti, and M. Mazzanti. (2020). CLIC1 Protein Accumulates in Circulating Monocyte Membrane during Neurodegeneration. Int J Mol Sci 21:.
Cianci, F. and I. Verduci. (2021). Transmembrane Chloride Intracellular Channel 1 (tmCLIC1) as a Potential Biomarker for Personalized Medicine. J Pers Med 11:.
Cromer, B.A., M.A. Gorman, G. Hansen, J.J. Adams, M. Coggan, D.R. Littler, L.J. Brown, M. Mazzanti, S.N. Breit, P.M. Curmi, A.F. Dulhunty, P.G. Board, and M.W. Parker MW. (2007). Structure of the Janus protein human CLIC2. J. Mol. Biol. 374: 719-731.
Duncan, R.R., P.K. Westwood, A. Boyd, and R.H. Ashley. (1997). Rat brain p64H1, expression of a new member of the p64 chloride channel protein family in endoplasmic reticulum. J. Biol. Chem. 272: 23880-23886.
Edwards, J.C., C. Cohen, W. Xu, and P.H. Schlesinger. (2006). c-Src control of chloride channel support for osteoclast HCl transport and bone resorption. J. Biol. Chem. 281: 28011-28022.
Elter, A., A. Hartel, C. Sieben, B. Hertel, E. Fischer-Schliebs, U. Lüttge, A. Moroni, and G. Thiel. (2007). A plant homolog of animal chloride intracellular channels (CLICs) generates an ion conductance in heterologous systems. J. Biol. Chem. 282: 8786-8792.
Goodchild, S.C., C.N. Angstmann, S.N. Breit, P.M. Curmi, and L.J. Brown. (2011). Transmembrane Extension and Oligomerization of the CLIC1 Chloride Intracellular Channel Protein upon Membrane Interaction. Biochemistry 50: 10887-10897.
Gururaja Rao, S., N.J. Patel, and H. Singh. (2020). Intracellular Chloride Channels: Novel Biomarkers in Diseases. Front Physiol 11: 96.
Halpin, S.F. (2004). Brain imaging using multislice CT: a personal perspective. Br J Radiol 77SpecNo1: S20-26.
Hansen, A.M., Y. Qiu, N. Yeh, F.R. Blattner, T. Durfee, and D.J. Jin. (2005). SspA is required for acid resistance in stationary phase by downregulation of H-NS in Escherichia coli. Mol. Microbiol. 56: 719-734.
Harrop, S.J., M.Z. DeMaere, W.D. Fairlie, T. Reztsova, S.M. Valenzuela, M. Mazzanti, R. Tonini, M.R. Qiu, L. Jankova, K. Warton, A.R. Bauskin, W.M. Wu, S. Pankhurst, T.J. Campbell, S.N. Breit, and P.M. Curmi. (2001). Crystal structure of a soluble form of the intracellular chloride ion channel CLIC1 (NCC27) at 1.4-Å resolution. J. Biol. Chem. 276: 44993-5000.
Hossain, K.R., D.R. Turkewitz, S.A. Holt, L. Herson, L.J. Brown, B.A. Cornell, P.M.G. Curmi, and S.M. Valenzuela. (2019). A conserved GXXXG motif in the transmembrane domain of CLIC proteins is essential for their cholesterol-dependant membrane interaction. Biochim. Biophys. Acta. Gen Subj 1863: 1243-1253. [Epub: Ahead of Print]
Hu, H., R.J. Howard, U. Bastolla, E. Lindahl, and M. Delarue. (2020). Structural basis for allosteric transitions of a multidomain pentameric ligand-gated ion channel. Proc. Natl. Acad. Sci. USA 117: 13437-13446.
Kleba, B., T.R. Clark, E.I. Lutter, D.W. Ellison, and T. Hackstadt. (2010). Disruption of the Rickettsia rickettsii Sca2 autotransporter inhibits actin-based motility. Infect. Immun. 78: 2240-2247.
Landry, D, S. Sullivan, M. Nicolaides, C. Redhead, A. Edelman, M. Field, Q. al-Awqati, and J. Edwards. (1993). Molecular cloning and characterization of p64, a chloride channel protein from kidney microsomes. J. Biol. Chem. 268: 14948-14955.
Leanza, L., L. Biasutto, A. Managò, E. Gulbins, M. Zoratti, and I. Szabò. (2013). Intracellular ion channels and cancer. Front Physiol 4: 227.
Meng, X., G. Wang, C. Viero, Q. Wang, W. Mi, X.D. Su, T. Wagenknecht, A.J. Williams, Z. Liu, and C.C. Yin. (2009). CLIC2-RyR1 interaction and structural characterization by cryo-electron microscopy. J. Mol. Biol. 387: 320-334.
Murthi P., Stevenson JL., Money TT., Borg AJ., Brennecke SP. and Gude NM. (2012). Placental CLIC3 is increased in fetal growth restriction and pre-eclampsia affected human pregnancies. Placenta. 33(9):741-4.
Nishizawa, T., T. Nagao, T. Iwatsubo, J.G. Forte, and T. Urushidani. (2000). Molecular cloning and characterization of a novel chloride intracellular channel-related protein, parchorin, expressed in water-secreting cells. J. Biol. Chem. 275: 11164-11173.
Peretti M., Angelini M., Savalli N., Florio T., Yuspa SH. and Mazzanti M. (2015). Chloride channels in cancer: Focus on chloride intracellular channel 1 and 4 (CLIC1 AND CLIC4) proteins in tumor development and as novel therapeutic targets. Biochim Biophys Acta. 1848(10 Pt B):2523-31.
Peter B., Polyansky AA., Fanucchi S. and Dirr HW. (2014). A Lys-Trp cation-pi interaction mediates the dimerization and function of the chloride intracellular channel protein 1 transmembrane domain. Biochemistry. 53(1):57-67.
Peter, B., N.C. Ngubane, S. Fanucchi, and H.W. Dirr. (2013). Membrane mimetics induce helix formation and oligomerization of the chloride intracellular channel protein 1 transmembrane domain. Biochemistry 52: 2739-2749.
Peter, B., S. Fanucchi, and H.W. Dirr. (2014). A conserved cationic motif enhances membrane binding and insertion of the chloride intracellular channel protein 1 transmembrane domain. Eur Biophys. J. 43: 405-414.
Ponsioen B., van Zeijl L., Langeslag M., Berryman M., Littler D., Jalink K. and Moolenaar WH. (2009). Spatiotemporal regulation of chloride intracellular channel protein CLIC4 by RhoA. Mol Biol Cell. 20(22):4664-72.
Singh, H. and R.H. Ashley. CLIC4 (p64H1) and its putative transmembrane domain form poorly selective, redox-regulated ion channels. Mol. Membr. Biol. 24: 41-52.
Tulk, B.M., P.H. Schlesinger, S.A. Kapadia, and J.C. Edwards. (2000). CLIC-1 functions as a chloride channel when expressed and purified from bacteria. J. Biol. Chem. 275: 26986-26993.
Valenzuela, S., D.K. Martin, S.B. Por, J.M. Robbins, K. Warton, M.R. Bootcov, P.R. Schofield, T.J. Campbell, and S.N. Breit. (1997). Molecular cloning and expression of a chloride ion channel of cell nuclei. J. Biol. Chem. 272: 12575-12582.
Wang, H., J. An, S. He, C. Liao, J. Wang, and B. Tuo. (2021). Chloride intracellular channels as novel biomarkers for digestive system tumors (Review). Mol Med Rep 24:.
Warton, K., R. Tonini, W.D. Fairlie, J.M. Matthews, S.M. Valenzuela, M.R. Qiu, W.M. Wu, S. Pankhurst, A.R. Bauskin, S.J. Harrop, T.J. Campbell, P.M.G. Curmi, S.N. Breit, and M. Mazzanti. (2002). Recombinant CLIC1 (NCC27) assembles in lipid bilayers via a pH-dependent two-state process to form chloride ion channels with identical characteristics to those observed in Chinese hamster ovary cells expressing CLIC1. J. Biol. Chem. 277: 26003-26011.
Wu, X., R. Altman, M.A. Eiteman, and E. Altman. (2014). Adaptation of Escherichia coli to elevated sodium concentrations increases cation tolerance and enables greater lactic acid production. Appl. Environ. Microbiol. 80: 2880-2888.